Ortholog: dihydropteroate synthase
KEGG ortholog K00796
Symbol: folP
EC: 2.5.1.15

## Reactions catalysed
- 6-(Hydroxymethyl)-7,8-dihydropterin + 4-Aminobenzoate <=> Dihydropteroate + H2O (R03066)
- 6-Hydroxymethyl-7,8-dihydropterin diphosphate + 4-Aminobenzoate <=> Diphosphate + Dihydropteroate (R03067)

## Pathways
- Folate biosynthesis (map00790)
- Metabolic pathways (map01100)
- Biosynthesis of cofactors (map01240)

## Modules
- Tetrahydrofolate biosynthesis, GTP => THF (M00126)

## Functional classification
- Enzymes > 2. Transferases > 2.5  Transferring alkyl or aryl groups, other than methyl groups > 2.5.1  Transferring alkyl or aryl groups, other than methyl groups (only sub-subclass identified to date) > 2.5.1.15  dihydropteroate synthase

## Genes in model organisms
- Escherichia coli K-12 MG1655: folP
- Bacillus subtilis subsp. subtilis 168: sul
- Mycobacterium tuberculosis H37Rv: folP2, folP1
- Pseudomonas aeruginosa PAO1: folP
- Synechocystis sp. PCC 6803: folP

## Cross-references
- COG: COG0294
- GO: 0004156

## References
- Dallas WS et al. Cloning, sequencing, and enhanced expression of the dihydropteroate synthase gene of Escherichia coli MC4100. J Bacteriol 174:5961-70 (1992) PMID:1522070
